Text mining of the figure suggests these Homo sapiens genes: MAL, OMA1, CIT

Caption: Optimum flux distribution of TAG synthesis from glucose. The blue and red numbers represent the optimal flux distributions through the FA synthesis pathway and the RBO pathway, respectively
Paper: A metabolic model of Lipomyces starkeyi for predicting lipogenesis potential from diverse low-cost substrates. Wei Zhou, et al. Biotechnol Biofuels. 2021;14:148. PMC8247262, F5
Pathway figure: Metabolic model of Lipomyces starkeyi for predicting lipogenesis potential from diverse low-cost substrates
